A drug group

[Class]
Neuropsychiatric agent
DG01564  Opioid receptor agonist
DG01563  mu-Opioid receptor agonist
Analgesic
DG01984  Opioid analgesics
Metabolizing enzyme substrate
DG02924  UGT substrate

Name of this drug group: Tapentadol
KEGG drug group DG00826

[Members]
D06007  Tapentadol (USAN/INN)
D10199  Tapentadol hydrochloride (JAN)  <US>

[Comment]
ATC code: N02AX06
